EC 3.2.1.8: endo-1,4-beta-xylanase (BRENDA) (part 15 of 24)
Reaction: (Xylbeta(1-4))n + H2O = (Xylbeta(1-4))n-m + (Xylbeta(1-4))m

McPhillips, K.; Waters, D.M.; Parlet, C.; Walsh, D.J.; Arendt, E.K.; Murray, P.G. Purification and characterisation of a beta-1,4-xylanase from Remersonia thermophila CBS 540.69 and its application in bread making (2014), Appl. Biochem. Biotechnol., 172, 1747-1762.
Organisms: Remersonia thermophila, Remersonia thermophila CBS 540.69
Substrates and products: arabinoxylan + H2O -> ? [Remersonia thermophila, Remersonia thermophila CBS 540.69]; beechwood xylan + H2O -> ? [Remersonia thermophila, Remersonia thermophila CBS 540.69]; insoluble oat spelt xylan + H2O -> ? (best substrate) [Remersonia thermophila, Remersonia thermophila CBS 540.69]; enzyme acts xylanolytic with no side-activities against other plant polysaccharides [Remersonia thermophila, Remersonia thermophila CBS 540.69]; soluble oat spelt xylan + H2O -> ? (best substrate) [Remersonia thermophila, Remersonia thermophila CBS 540.69]
Metals and ions: Mn2+ (1 mM, 125% of initial activity) [Remersonia thermophila]
Inhibitors (-): Ag+ (1 mM, 25% residual activity) [Remersonia thermophila]; Cu2+ (1 mM, 2% residual activity) [Remersonia thermophila]; Zn2+ (1 mM, 2.3% residual activity) [Remersonia thermophila]
KM: for soluble oat spelt xylan (Km value is 1.84 mg/ml, pH 6.0, 60°C) [Remersonia thermophila]; for arabinoxylan (Km value is 2.2 mg/ml, pH 6.0, 60°C) [Remersonia thermophila]; for beechwood xylan (Km value is 2.48 mg/ml, pH 6.0, 60°C) [Remersonia thermophila]; for insoluble oat spelt xylan (Km value is 7.01 mg/ml, pH 6.0, 60°C) [Remersonia thermophila]
kcat: 1034 s-1 for beechwood xylan (pH 6.0, 60°C) [Remersonia thermophila]; 1492 s-1 for soluble oat spelt xylan (pH 6.0, 60°C) [Remersonia thermophila]; 1657 s-1 for insoluble oat spelt xylan (pH 6.0, 60°C) [Remersonia thermophila]; 1785 s-1 for arabinoxylan (pH 6.0, 60°C) [Remersonia thermophila]
kcat/KM: for insoluble oat spelt xylan (kcat/Km value is 236 mg per ml and s, pH 6.0, 60°C) [Remersonia thermophila]; for beechwood xylan (kcat/Km value is 417 mg per ml and s, pH 6.0, 60°C) [Remersonia thermophila]; for arabinoxylan (kcat/Km value is 809 mg per ml and s, pH 6.0, 60°C) [Remersonia thermophila]; for soluble oat spelt xylan (kcat/Km value is 810 mg per ml and s, pH 6.0, 60°C) [Remersonia thermophila]
Specific activity: 20.5 µmol/min/mg (pH 6.0, 60°C) [Remersonia thermophila]
Localisation: extracellular [Remersonia thermophila]
pH optimum: 6 [Remersonia thermophila]
Temperature optimum: 65 °C [Remersonia thermophila]
Application: nutrition (application of enzyme in bread making at low dosages of 0.297 International Xylanase Units/g shows its suitability to increase loaf volume by 8.0% compared with the control bread. Enzyme increases loaf softness by 19.6% while reducing bread staling by 20.4% up to 4 days of storage) [Remersonia thermophila]

Sukhumsirichart, W.; Deesukon, W.; Kawakami, T.; Matsumoto, S.; Seesom, W.; Sakamoto, T. Expression and characterization of recombinant GH11 xylanase from thermotolerant Streptomyces sp. SWU10 (2014), Appl. Biochem. Biotechnol., 172, 436-446.
Organisms: Streptomyces sp.
Protein: xynSW3 (F8WSY7)
Substrates and products: birch wood xylan + H2O -> xylobiose + xylotriose + xylotetraose + ? (product: major products); wheat arabinoxylan + H2O -> ?
Inhibitors (-): Ag+ (1 mM, 14% residual activity); Hg2+ (1 mM, 3% residual activity); Mn2+ (1 mM, 73% residual activity); not inhibitory: EDTA
KM: for birch wood xylan (Km value is 2.3 mg/ml, pGH 6.0, 40°C); for wheat arabinoxylan (Km value is 5.6 mg/ml, pGH 6.0, 40°C)
Specific activity: 32.6 µmol/min/mg (pH 6.0, 40°C)
Subunits: x* 48000, SDS-PAGE
pH optimum: 5.5-6.5
Temperature optimum: 50 °C
pH stability: 0.6-10.3
Thermal stability: 40 °C (stable up to)
Cloning: expression in Escherichia coli
Names used: XynSW3

Gao, H.; Yan, P.; Zhang, B.; Shan, A. Expression of Aspergillus niger IA-001 endo-beta-1,4-xylanase in Pichia pastoris and analysis of the enzymic characterization (2014), Appl. Biochem. Biotechnol., 173, 2028-2041.
Organisms: Aspergillus niger, Aspergillus niger IA-0010
Protein: xynB (F5CI28) [Aspergillus niger, Aspergillus niger IA-0010]
Substrates and products: almost no activity on xylobiose [Aspergillus niger, Aspergillus niger IA-0010]; xylan + H2O -> xylobiose + D-xylose + ? (substrate birchwood xylan; product: after 24 h of hydrolysis, more than 90% of the total hydrolysis products of xylan are xylobiose and D-xylose with almost no xylotetraose, -pentaose, or -hexaose) [Aspergillus niger, Aspergillus niger IA-0010]; xylohexaose + H2O -> xylobiose + D-xylose + ? [Aspergillus niger, Aspergillus niger IA-0010]; xylopentaose + H2O -> xylobiose + D-xylose [Aspergillus niger]; xylotetraose + H2O -> 2 xylobiose [Aspergillus niger, Aspergillus niger IA-0010]; xylotriose + H2O -> xylobiose + D-xylose [Aspergillus niger, Aspergillus niger IA-0010]
Metals and ions: Co2+ (10 mM, 119% of initial activity) [Aspergillus niger]; Tween 80 (0.5%, 185% of initial activity) [Aspergillus niger]
Inhibitors (-): Ba2+ (10 mM, 77% residual activity) [Aspergillus niger]; Fe2+ (10 mM, 83% residual activity) [Aspergillus niger]; sodium dodecylsulfate (10 mM, 72% residual activity) [Aspergillus niger]
KM: for xylan (Km value is 18.27 mg/ml, pH 5.0, 50°C) [Aspergillus niger]
Specific activity: 6853 µmol/min/mg (substrate birchwood xylan, pH 5.0, 50°C) [Aspergillus niger]
Subunits: x * 23000, SDS-PAGE [Aspergillus niger]
Molecular weight: 23000 Da (x * 23000, SDS-PAGE) [Aspergillus niger]
pH optimum: 5 [Aspergillus niger]
Temperature optimum: 50 °C [Aspergillus niger]
Thermal stability: 70 °C (10 min, complete loss of activity) [Aspergillus niger]
Cloning: expression in Pichia pastoris [Aspergillus niger]
Application: synthesis (production of enzyme in Pichia pastoris with codon optimization. The activity of dual-copy enzyme is maximized at 15158 U/ml after 120 h of shaking) [Aspergillus niger]
Names used: XynB [Aspergillus niger]

Fedorova, T.V.; Chulkin, A.M.; Vavilova, E.A.; Maisuradze, I.G.; Trofimov, A.A.; Zorov, I.N.; Khotchenkov, V.P.; Polyakov, K.M.; Benevolensky, S.V.; Koroleva, O.V.; Lamzin, V.S. Purification, biochemical characterization, and structure of recombinant endo-1,4-beta-xylanase XylE (2012), Biochemistry (Moscow), 77, 1190-1198.
Organisms: Penicillium canescens
Protein: xylE (C3VEV9)
Substrates and products: birch wood xylan + H2O -> ?
KM: for birch wood xylan (Km value is 0.52 mg/ml, pH 5.0, 50°C)
Subunits: x * 40000, SDS-PAGE
Molecular weight: 40000 Da (x * 40000, SDS-PAGE)
pH optimum: 6
pH range: 4-8
Temperature optimum: 70 °C
Temperature range: 65-75 °C (more than 80% of maximum activity)
pI: 6.5 (isoelectric focusing)
Thermal stability: 60 °C (half-life 7 h)
Crystal structure: to 1.47 A reslution. The catalytic residues are Glu158 and Glu270, in a distance of 4.98 A. At a distance of 2.58 A from Glu158, the residue Glu238 is located
Cloning: expression in Penicillium canescens
Purification: recombinant protein
Names used: XylE

Kumar, V.; Syal, P.; Satyanarayana, T. Highly thermo-halo-alkali-stable beta-1,4-endoxylanase from a novel polyextremophilic strain of Bacillus halodurans (2013), Bioprocess Biosyst. Eng., 36, 555-565.
Organisms: Halalkalibacterium halodurans, Halalkalibacterium halodurans TSPV1
Substrates and products: birch wood xylan + H2O -> ? [Halalkalibacterium halodurans, Halalkalibacterium halodurans TSPV1]; corn cobs + H2O -> ? (product: release of 11.8 mg reducing sugars per g of substrate) [Halalkalibacterium halodurans, Halalkalibacterium halodurans TSPV1]; industrial pulp + H2O -> ? (product: release of 5.1 mg reducing sugars per g of substrate) [Halalkalibacterium halodurans, Halalkalibacterium halodurans TSPV1]; wheat bran + H2O -> ? (product: release of 25.5 mg reducing sugars per g of substrate) [Halalkalibacterium halodurans, Halalkalibacterium halodurans TSPV1]; wheat straw + H2O -> ? (product: release of 5.3 mg reducing sugars per g of substrate) [Halalkalibacterium halodurans, Halalkalibacterium halodurans TSPV1]
Activators (+): enzyme displays 100% activity in presence of 0-20% NaCl [Halalkalibacterium halodurans]
pH optimum: 10 [Halalkalibacterium halodurans]
pH range: 1-3 (83% of maximum activity) [Halalkalibacterium halodurans]
Temperature optimum: 90 °C [Halalkalibacterium halodurans]
Thermal stability: 90 °C (half-life 60 h) [Halalkalibacterium halodurans]
Application: synthesis (optimum levels of wheat bran (15-20 g/l), lactose (1.0-1.5 g/l), tryptone (2-2.5 g/l) and NaCl (7.0-8.0 g/l) support a 6.75fold increase in xylanase production) [Halalkalibacterium halodurans]

Shi, H.; Zhang, Y.; Zhong, H.; Huang, Y.; Li, X.; Wang, F. Cloning, over-expression and characterization of a thermo-tolerant xylanase from Thermotoga thermarum (2014), Biotechnol. Lett., 36, 587-593.
Organisms: Pseudothermotoga thermarum, Pseudothermotoga thermarum DSM 5069
Protein: Theth_1636 (F7YXD6) [Pseudothermotoga thermarum, Pseudothermotoga thermarum DSM 5069]
Substrates and products: beechwood xylan + H2O -> ? [Pseudothermotoga thermarum, Pseudothermotoga thermarum DSM 5069]
Metals and ions: Mn2+ (1 mM, 133% of initial activity) [Pseudothermotoga thermarum]
Inhibitors (-): Al3+ (1 mM, 46% residual activity) [Pseudothermotoga thermarum]; Ba2+ (1 mM, 72% residual activity) [Pseudothermotoga thermarum]; Cu2+ (1 mM, no residual activity) [Pseudothermotoga thermarum]; Mg2+ (1 mM, 46% residual activity) [Pseudothermotoga thermarum]; sodium dodecylsulfate (0.1%, 82% residual activity) [Pseudothermotoga thermarum]; Tween 60 (0.05%, 78% residual activity) [Pseudothermotoga thermarum]
KM: for beechwood xylan (Km value is 1.8 mg/ml, pH 6.0, 80°C) [Pseudothermotoga thermarum]
kcat: 520 s-1 for beechwood xylan (pH 6.0, 80°C) [Pseudothermotoga thermarum]
kcat/KM: for beechwood xylan (kcat/Km value is 289 ml per mg and s, pH 6.0, 80°C) [Pseudothermotoga thermarum]
Subunits: x * 40531, calculated, x * 40000, SDS-PAGE [Pseudothermotoga thermarum]
Molecular weight: 40000 Da (x * 40531, calculated, x * 40000, SDS-PAGE) [Pseudothermotoga thermarum]; 40531 Da (x * 40531, calculated, x * 40000, SDS-PAGE) [Pseudothermotoga thermarum]
pH optimum: 6 [Pseudothermotoga thermarum]
Temperature optimum: 80 °C [Pseudothermotoga thermarum]
pI: 6.4 (calculated) [Pseudothermotoga thermarum]
pH stability: 5.5-7.5 (50°C, stable for 1 h) [Pseudothermotoga thermarum]
Thermal stability: 75 °C (2 h, 75% resiudal activity) [Pseudothermotoga thermarum]
Crystal structure: homology modeling of structure. Residues Glu145 and Glu252 are the catalytic nucleophile and proton donor, respectively [Pseudothermotoga thermarum]
Cloning: expression in Escherichia coli [Pseudothermotoga thermarum]
Names used: Xyn10B [Pseudothermotoga thermarum]

Geiser, E.; Wierckx, N.; Zimmermann, M.; Blank, L. Identification of an endo-1,4-beta-xylanase of Ustilago maydis (2013), BMC Biotechnol., 13, 59.
Organisms: Ustilago maydis, Ustilago maydis 521
Protein: XYN11A (Q4P0L3) [Ustilago maydis, Ustilago maydis 521]
Substrates and products: xylan + H2O -> xylotriose + ? (product: after 25 h of reaction only xylotriose is left in the supernatant. No xylobiose or xylose are detected) [Ustilago maydis, Ustilago maydis 521]
Function: physiological function (deletion of the gene encoding xylanase 11A reduces the growth rate of the mutant on minimal medium with xylan to 0.09 per h compared to 0.10 per h of the wild-type. The deletion mutant reaches a final OD600 of 6.78 compared to 8.18 in the wild-type culture. The drop of the pH value from initially 5.7 to 3.4 is approximately 3 h delayed in comparison to wild-type. Also the maximal concentration of reducing sugars in the medium is lower, and occurs 9 h later than in the wildtype culture. Heterologous expression of xylanase 11A on the cell surface of a xylanase-negative strain of Saccharomyces cerevisiae enables the strain to almost completely degrade xylan to xylotriose) [Ustilago maydis]
Names used: Xyn11A [Ustilago maydis]

Song, Y.; Lee, Y.G.; Choi, I.S.; Lee, K.H.; Cho, E.J.; Bae, H.J. Heterologous expression of endo-1,4-beta-xylanase A from Schizophyllum commune in Pichia pastoris and functional characterization of the recombinant enzyme (2013), Enzyme Microb. Technol., 52, 170-176.
Organisms: Schizophyllum commune
Protein: XYNA (P35809)
Substrates and products: arabinoxylan xylan + H2O -> ?; beechwood xylan + H2O -> ?; no substrates: caboxymethyl cellulose, avicel, filter paper; poplar stem + H2O -> ? (product: enzyme degrades approximately 45% of unsubstituted xylans in the cell wall from poplar stems)
Metals and ions: Ca2+ (1 M, 125% of initial activity)
Inhibitors (-): EDTA (1 mM, 35% residual activity); Fe3+ (1 mM, 60% residual activity); Hg2+ (1 mM, 60% residual activity)
KM: for beechwood xylan (Km value is 4 mg/ml, pH 5.0, 40°C)
Specific activity: 316 µmol/min/mg (substrate arabinoxylan, pH 5.0, 40°C); 5768 µmol/min/mg (substrate beechwood xylan, pH 5.0, 40°C)
Subunits: x * 26000, SDS-PAGE
Molecular weight: 26000 Da (x * 26000, SDS-PAGE)
pH optimum: 5
pH range: 7 (70% of maximum activity)
Temperature optimum: 50 °C
pH stability: 5 (18 h, less than 30% of initial activity)
Thermal stability: 50 °C (5 min, 40% residual activity)
Cloning: expression in Pichia pastoris
Names used: XynA

Liao, H.; Sun, S.; Wang, P.; Bi, W.; Tan, S.; Wei, Z.; Mei, X.; Liu, D.; Raza, W.; Shen, Q.; Xu, Y. A new acidophilic endo-beta-1,4-xylanase from Penicillium oxalicum: cloning, purification, and insights into the influence of metal ions on xylanase activity (2014), J. Ind. Microbiol. Biotechnol., 41, 1071-1083.
Organisms: Penicillium oxalicum, Penicillium oxalicum GZ-2
Protein: xynB (E7EF85) [Penicillium oxalicum, Penicillium oxalicum GZ-2]
Substrates and products: beechwood xylan + H2O -> ? [Penicillium oxalicum, Penicillium oxalicum GZ-2]; birch wood xylan + H2O -> ? [Penicillium oxalicum, Penicillium oxalicum GZ-2]; oat spelt xylan + H2O -> ? [Penicillium oxalicum, Penicillium oxalicum GZ-2]
Metals and ions: Ba2+ (1 mM, 139% of initial activity) [Penicillium oxalicum]; Ca2+ (1 mM, 131% of initial activity) [Penicillium oxalicum]; Fe2+ (1 mM, 155% of initial activity) [Penicillium oxalicum]
Inhibitors (-): Triton X-100 (1%, 88% of initial activity) [Penicillium oxalicum]
KM: for beechwood xylan (Km value is 30.7 mg/ml, pGH 4.0, 50°C) [Penicillium oxalicum]; for oat spelt xylan (Km value is 41.3 mg/ml, pGH 4.0, 50°C) [Penicillium oxalicum]; for birch wood xylan (Km value is 51.4 mg/ml, pGH 4.0, 50°C) [Penicillium oxalicum]
Specific activity: 60 µmol/min/mg (substrate birch wood xylan, pH 4.0, 50°C) [Penicillium oxalicum]; 72.6 µmol/min/mg (substrate oat spelt xylan, pH 4.0, 50°C) [Penicillium oxalicum]; 150 µmol/min/mg (substrate beechwood xylan, pH 4.0, 50°C) [Penicillium oxalicum]
Subunits: x * 21300, SDS-PAGE [Penicillium oxalicum]
Molecular weight: 21300 Da (x * 21300, SDS-PAGE) [Penicillium oxalicum]
pH optimum: 4 [Penicillium oxalicum]
Names used: Xyn11A [Penicillium oxalicum]; XynB [Penicillium oxalicum]

Lee, S.H.; Lee, Y.E. Cloning and characterization of a multidomain GH10 xylanase from Paenibacillus sp. DG-22 (2014), J. Microbiol. Biotechnol., 24, 1525-1535.
Organisms: Paenibacillus sp., Paenibacillus sp. DG-22
Protein: A0A075EEX4 [Paenibacillus sp., Paenibacillus sp. DG-22]
Substrates and products: beechwood xylan + H2O -> ? (129% of the activity with birchwood xylan) [Paenibacillus sp., Paenibacillus sp. DG-22]; birchwood xylan + H2O -> ? (product: enzyme releases xylooligosaccharides of various length at the initial stage of xylan hydrolysis. After 2 h of incubation, the major products of hydrolysis are xylobiose, xylotriose, xylotetraose, and short-chain xylooligosaccharides) [Paenibacillus sp., Paenibacillus sp. DG-22]; no substrates: avicel, carboxymethyl cellulose, cellulose [Paenibacillus sp., Paenibacillus sp. DG-22]; oat spelt xylan + H2O -> ? (53% of the activity with birchwood xylan) [Paenibacillus sp., Paenibacillus sp. DG-22]; wheat arabinoxylan + H2O -> ? (115% of the activity with birchwood xylan) [Paenibacillus sp., Paenibacillus sp. DG-22]
Inhibitors (-): Cu2+ (1 mM, 4.8% residual activity) [Paenibacillus sp.]; EDTA (1 mM, 73% residual activity) [Paenibacillus sp.]; Hg2+ (1 mM, 4.2% residual activity) [Paenibacillus sp.]; Ni2+ (1 mM, 51% residual activity) [Paenibacillus sp.]
KM: for wheat arabinoxylan (Km value is 12.2 mg/ml, pH 6.5, 65°C) [Paenibacillus sp.]; for birchwood xylan (Km value is 28.3 mg/ml, pH 6.5, 65°C) [Paenibacillus sp.]; for beechwood xylan (Km value is 3.5 mg/ml, pH 6.5, 65°C) [Paenibacillus sp.]
Specific activity: 454 µmol/min/mg (substrate birchwood xylan, pH 6.5, 65°C) [Paenibacillus sp.]
Subunits: x * 156700, calculated [Paenibacillus sp.]
Molecular weight: 156700 Da (x * 156700, calculated) [Paenibacillus sp.]
pH optimum: 6.5 [Paenibacillus sp.]
Temperature optimum: 65 °C [Paenibacillus sp.]
pH stability: 6-10 [Paenibacillus sp.]; 10 (45°C, 2 h, 85% residual activity) [Paenibacillus sp.]
Thermal stability: 55 °C (4 h, 65% residual activity) [Paenibacillus sp.]
Names used: beta-xylanase [Paenibacillus sp.]

Kim, d.o..Y.; Shin, D.H.; Jung, S.; Kim, H.; Lee, J.S.; Cho, H.Y.; Bae, K.S.; Sung, C.K.; Rhee, Y.H.; Son, K.H.; Park, H.Y. Novel alkali-tolerant GH10 endo-beta-1,4-xylanase with broad substrate specificity from Microbacterium trichothecenolyticum HY-17, a gut bacterium of the mole cricket Gryllotalpa orientalis (2014), J. Microbiol. Biotechnol., 24, 943-953.
Organisms: Microbacterium trichothecenolyticum, Microbacterium trichothecenolyticum HY-17
Protein: A0A067XRW0 [Microbacterium trichothecenolyticum, Microbacterium trichothecenolyticum HY-17]
Substrates and products: beechwood xylan + H2O -> xylobiose + xylotriose (product: end products are 71.2% xylobiose + 28.8% xylotriose) [Microbacterium trichothecenolyticum, Microbacterium trichothecenolyticum HY-17]; birchwood xylan + H2O -> ? [Microbacterium trichothecenolyticum, Microbacterium trichothecenolyticum HY-17]; enzyme displays endo-beta-1,4-xylanase activity together with beta-1,3/beta-1,4-glucanase activity. No substrate: xylobiose [Microbacterium trichothecenolyticum, Microbacterium trichothecenolyticum HY-17]; oat spelt xylan + H2O -> ? [Microbacterium trichothecenolyticum, Microbacterium trichothecenolyticum HY-17]; wheat arabinoxylan + H2O -> ? [Microbacterium trichothecenolyticum, Microbacterium trichothecenolyticum HY-17]
Metals and ions: Co2+ (1 mM, 123% of initial activity) [Microbacterium trichothecenolyticum]; Mn2+ (1 mM, 131% of initial activity) [Microbacterium trichothecenolyticum]; Triton X-100 (0.5%, 123% of initial activity) [Microbacterium trichothecenolyticum]; Tween 80 (0.5%, 121% of initial activity) [Microbacterium trichothecenolyticum]
Inhibitors (-): Hg2+ (1 mM, no residual activity) [Microbacterium trichothecenolyticum]; N-bromosuccinimide (1 mM, 39.6% residual ativity) [Microbacterium trichothecenolyticum]
Specific activity: 53 µmol/min/mg (substrate wheat arabinoxylan xylan, pH 9.0, 60°C) [Microbacterium trichothecenolyticum]; 75 µmol/min/mg (substrate birchwood xylan, pH 9.0, 60°C) [Microbacterium trichothecenolyticum]; 83 µmol/min/mg (substrate beechwood xylan, pH 9.0, 60°C) [Microbacterium trichothecenolyticum]; 97 µmol/min/mg (substrate oat spelt xylan, pH 9.0, 60°C) [Microbacterium trichothecenolyticum]
Subunits: x * 41584, calculated [Microbacterium trichothecenolyticum]
Molecular weight: 41584 Da (x * 41584, calculated) [Microbacterium trichothecenolyticum]
pH optimum: 9 [Microbacterium trichothecenolyticum]
Temperature optimum: 60 °C [Microbacterium trichothecenolyticum]
pI: 4.8 (calculated) [Microbacterium trichothecenolyticum]
pH stability: 5-10 [Microbacterium trichothecenolyticum]
Names used: xylH [Microbacterium trichothecenolyticum]

Deesukon, W.; Nishimura, Y.; Sakamoto, T.; Sukhumsirichart, W. Purification, characterization of GH11 endo-beta-1,4-xylanase from thermotolerant Streptomyces sp. SWU10 and overexpression in Pichia pastoris KM71H (2013), Mol. Biotechnol., 54, 37-46.
Organisms: Streptomyces sp.
Protein: xynSW1 (F7J663)
Substrates and products: birchwood xylan + H2O -> ?; oat spelt xylan + H2O -> xylobiose + xylotriose + ? (52% of the activity with birchwood xylan; product: major products); wheat arabinoxylan + H2O -> ? (35% of the activity with birchwood xylan)
Specific activity: 13.3 µmol/min/mg (native enzyme, pH 6.0, 37°C); 77.4 µmol/min/mg (recombinant enzyme, pH 6.0, 37°C)
Localisation: extracellular
Post-translational modification: glycoprotein (sequence contains six potential glycosylation sites)
Variants: recombinant protein expressed in Pichia pastoris without signal peptide exhibits better physicochemical properties than those of the native enzyme including higher optimal temperature of 60°C, and specific activity, but lower optimal pH 4.0
Subunits: x * 24000, SDS-PAGE
Molecular weight: 24000 Da (x * 24000, SDS-PAGE)
pH optimum: 5
Temperature optimum: 40 °C
pH stability: 2-11 (4°C, 16 h, more than 80% of initial activity)
Thermal stability: 50 °C (stable up to, for 1 h)
Cloning: overexpression in Pichia pastoris
Names used: XynSW1

Buanafina, M.M.; Langdon, T.; Dalton, S.; Morris, P. Expression of a Trichoderma reesei beta-1,4 endo-xylanase in tall fescue modifies cell wall structure and digestibility and elicits pathogen defence responses (2012), Planta, 236, 1757-1774.
Organisms: Trichoderma reesei
Protein: xyn2 (P36217)
Function: physiological function (constitutive expression of enzyme gene in tall fescue in the vacuole, apoplast, and Golgi, results in only a small number of plants with low enzyme activities and in reduced plant growth in apoplast, and golgi targeted plants. Constitutive expression in the apoplast also results in increased levels of cell wall bound hydroxycinnamic acid monomers and dimers, but no significant effect on cell wall xylose or arabinose content. In situ constitutive xylanase expression in the Golgi also results in increased ferulate dimers. Senescence-induced xylanase expression in the apoplast is considerably higher and does not affect plant growth or the level of monomeric hydroxycinnamic acids or lignin in the cell walls. These plants also show increased levels of ferulate dimers, and decreased levels of xylose with increased levels of arabinose in their cell walls)
Names used: Xyn2

Matteotti, C.; Bauwens, J.; Brasseur, C.; Tarayre, C.; Thonart, P.; Destain, J.; Francis, F.; Haubruge, E.; De Pauw, E.; Portetelle, D.; Vandenbol, M. Identification and characterization of a new xylanase from Gram-positive bacteria isolated from termite gut (Reticulitermes santonensis) (2012), Protein Expr. Purif., 83, 117-127.
Organisms: bacterium enrichment culture clone Xyl8B8
Protein: xylB8 (H9ZGD1) (bacterium enrichment culture clone Xyl8B8)
Substrates and products: beechwood xylan + H2O -> ?
Activators (+): 2-mercaptoethanol (0.5%, 155% of initial activity); dithiothreitol (0.5%, 240% of initial activity); Tween 80 (0.5%, 140% of initial activity)
Inhibitors (-): Cu2+ (5 mM, about 60% residual activity); EDTA (1 mM, about 60% residual activity); sodium dodecylsulfate (0.5%, about 40% residual activity)
KM: for beechwood xylan (Km value is 9 mg/ml, pH 5, 55°C)
pH optimum: 5.5 (acetate buffer)
Temperature optimum: 55 °C
Temperature range: 70 °C (65% residual activity)
Thermal stability: 100 °C (30 min, 28% residual activity)
Cloning: expression in Escherichia coli
Purification: recombinant protein
Names used: XylB8

Kishishita, S.; Yoshimi, M.; Fujii, T.; Taylor, L.E.; Decker, S.R.; Ishikawa, K.; Inoue, H. Cellulose-inducible xylanase Xyl10A from Acremonium cellulolyticus: Purification, cloning and homologous expression (2014), Protein Expr. Purif., 94, 40-45.
Organisms: Talaromyces pinophilus
Protein: xyl10A (T2HRP0)
Substrates and products: birchwood xylan + H2O -> ?
Specific activity: 232-251 µmol/min/mg (pH 5.0, 45°C)
Expression: up-regulated (production of a high level of xylanase upon induction by Solka-Floc cellulose)
Localisation: extracellular
Post-translational modification: glycoprotein (sequence contains one N-glycosylation site)
Subunits: x * 51000, SDS-PAGE of N-deglycosylated protein, x * 42000, calculated
Molecular weight: 42000 Da (x * 51000, SDS-PAGE of N-deglycosylated protein, x * 42000, calculated); 51000 Da (x * 51000, SDS-PAGE of N-deglycosylated protein, x * 42000, calculated)
pH optimum: 5
Thermal stability: 80.5 °C (melting temperature)
Names used: Xyl10A

Prakash, P.; Jayalakshmi, S.K.; Prakash, B.; Rubul, M.; Sreeramulu, K. Production of alkaliphilic, halotolerent, thermostable cellulase free xylanase by Bacillus halodurans PPKS-2 using agro waste: single step purification and characterization (2012), World J. Microbiol. Biotechnol., 28, 183-192.
Organisms: Halalkalibacterium halodurans, Halalkalibacterium halodurans PPKS-2
Substrates and products: birchwood xylan + H2O -> D-xylose + ? [Halalkalibacterium halodurans, Halalkalibacterium halodurans PPKS-2]; oat spelt xylan + H2O -> D-xylose + ? [Halalkalibacterium halodurans, Halalkalibacterium halodurans PPKS-2]
Activators (+): EDTA (1 mM, 114% of initial activity) [Halalkalibacterium halodurans]
Inhibitors (-): dithiothreitol (1 mM, 65% residual activity) [Halalkalibacterium halodurans]; Hg2+ (1 mM, 10% residual activity) [Halalkalibacterium halodurans]; Mn2+ (1 mM, 4.8% residual activity) [Halalkalibacterium halodurans]
KM: for oat spelt xylan (Km value is 4.2 mg/ml, pH 11, 70°C) [Halalkalibacterium halodurans]; for birchwood xylan (Km value is 4.4 mg/ml, pH 11, 70°C) [Halalkalibacterium halodurans]
Specific activity: 214 µmol/min/mg (pH 11, 70°C) [Halalkalibacterium halodurans]
Localisation: extracellular [Halalkalibacterium halodurans]
Subunits: x * 24000, SDS-PAGE [Halalkalibacterium halodurans]
Molecular weight: 24000 Da (x * 24000, SDS-PAGE) [Halalkalibacterium halodurans]
pH optimum: 11 [Halalkalibacterium halodurans]
pH range: 10-12 (more than 75% of maximum activity within) [Halalkalibacterium halodurans]
Temperature optimum: 70 °C [Halalkalibacterium halodurans]
Temperature range: 80 °C (80% of maximum activity) [Halalkalibacterium halodurans]
Thermal stability: 100 °C (3 h, no loss of activity) [Halalkalibacterium halodurans]
Application: synthesis (yield of enzyme is enhanced more than four fold in the presence of 1% corn husk and 0.5% peptone or feather hydrolysate at pH 11 and 37°C) [Halalkalibacterium halodurans]

Guo, N.; Zheng, J.; Tian, J.; Wu, L.; Zhou, H. Characterization and constitutive expression of an acidic mesophilic endo-1,4-beta-D-xylanohydrolase with high thermotolerance and catalytic efficiency in Pichia pastoris (2013), World J. Microbiol. Biotechnol., 29, 2095-2103.
Organisms: Aspergillus niger
Substrates and products: beechwood xylan + H2O -> ? (85% of the activity with oat spelt xylan); birchwood xylan + H2O -> ? (64.6% of the activity with oat spelt xylan); oat spelt xylan + H2O -> ?
KM: for birchwood xylan (Km value is 2.95 mg/ml, pH 5.0, 50°C); for beechwood xylan (Km value is 3.0 mg/ml, pH 5.0, 50°C); for oat spelt xylan (Km value is 6.6 mg/ml, pH 5.0, 50°C)
kcat: 7764 s-1 for birchwood xylan (Km value is 2.95 mg/ml, pH 5.0, 50°C); 10200 s-1 for beechwood xylan (Km value is 3.0 mg/ml, pH 5.0, 50°C); 17250 s-1 for oat spelt xylan (Km value is 6.6 mg/ml, pH 5.0, 50°C)
kcat/KM: for oat spelt xylan (kcat/Km value is 2625 ml per mg and s, pH 5.0, 50°C); for birchwood xylan (kcat/Km value is 2632 ml per mg and s, pH 5.0, 50°C); for beechwood xylan (kcat/Km value is 3401 ml per mg and s, pH 5.0, 50°C)
Specific activity: 22250 µmol/min/mg (pH 5.0. 50°C)
Subunits: x * 20000, SDS-PAGE
Molecular weight: 20000 Da (x * 20000, SDS-PAGE)
pH range: 5
Temperature optimum: 50 °C
Temperature range: 35-68 °C (more than 68% of maximum activity)
pH stability: 2.2-11 (22°C, 2 h, 75% residual activity)
Thermal stability: 90 °C (pH 5.0, 10 min, 40% residual activity)
Cloning: constitutive expression in Pichia pastoris
Names used: Xyl11

Shrivastava, S.; Shukla, P.; Deepalakshmi, P.D.; Mukhopadhyay, K. Characterization, cloning and functional expression of novel xylanase from Thermomyces lanuginosus SS-8 isolated from self-heating plant wreckage material (2013), World J. Microbiol. Biotechnol., 29, 2407-2415.
Organisms: Thermomyces lanuginosus, Thermomyces lanuginosus SS-8
Protein: XYNA (O43097) [Thermomyces lanuginosus, Thermomyces lanuginosus SS-8]
Substrates and products: beechwood xylan + H2O -> xylose + ? [Thermomyces lanuginosus, Thermomyces lanuginosus SS-8]; oat spelt xylan + H2O -> xylose + ? (product: no release of xylo-oligosaccharides detected) [Thermomyces lanuginosus, Thermomyces lanuginosus SS-8]
Inhibitors (-): Cu2+ (strong inhibition) [Thermomyces lanuginosus]; Fe2+ (strong inhibition) [Thermomyces lanuginosus]; Hg2+ (strong inhibition) [Thermomyces lanuginosus]
KM: for oat spelt xylan (Km value is 10.9 mg/ml, pH 6.0, 60°C) [Thermomyces lanuginosus]; for beechwood xylan (Km value is 17.7 mg/ml, pH 6.0, 60°C) [Thermomyces lanuginosus]
kcat: 2600 s-1 for oat spelt xylan (pH 6.0, 60°C) [Thermomyces lanuginosus]; 3430 s-1 for beechwood xylan (pH 6.0, 60°C) [Thermomyces lanuginosus]
Post-translational modification: no glycoprotein [Thermomyces lanuginosus]
Subunits: x * 21300, SDS-PAGE [Thermomyces lanuginosus]
Molecular weight: 21300 Da (x * 21300, SDS-PAGE) [Thermomyces lanuginosus]; 23800 Da (PAGE) [Thermomyces lanuginosus]
pH range: 3-11 [Thermomyces lanuginosus]
pI: 3.9 (isoelectric focusing) [Thermomyces lanuginosus]
Thermal stability: 60 °C (96 h, 80% residual activity) [Thermomyces lanuginosus]
Cloning: expression in Escherichia coli [Thermomyces lanuginosus]
Application: degradation (enzyme is able to degrade pulp and release substantial chromophoric materials and lignin derived compounds indicating its effective utility in pulp bleaching) [Thermomyces lanuginosus]
Names used: XynA [Thermomyces lanuginosus]

Zhao, Y.; Meng, K.; Luo, H.; Huang, H.; Yuan, T.; Yang, P.; Yao, B. Molecular and biochemical characterization of a new alkaline active multidomain xylanase from alkaline wastewater sludge (2013), World J. Microbiol. Biotechnol., 29, 327-334.
Organisms: uncultured microorganism
Protein: I6M1A2 (isolated from alkaline wastewater sludge of a paper mill)
Substrates and products: beechwood xylan + H2O -> ?; birchwood xylan + H2O -> ?; insoluble oat spelt xylan + H2O -> ?; insoluble wheat arabinoxylan + H2O -> ?; soluble oat spelt xylan + H2O -> ?; soluble wheat arabinoxylan + H2O -> ?
Specific activity: 15.4 µmol/min/mg (substrate insoluble oat spelt xylan, pH 7.0, 60°C); 26.6 µmol/min/mg (substrate insoluble wheat arabinoxylan xylan, pH 7.0, 60°C); 41.2 µmol/min/mg (substrate beechwood xylan, pH 7.0, 60°C); 55.1 µmol/min/mg (substrate soluble oat spelt xylan, pH 7.0, 60°C); 63.5 µmol/min/mg (substrate birchwood xylan, pH 7.0, 60°C); 67 µmol/min/mg (substrate soluble wheat arabinoxylan xylan, pH 7.0, 60°C)
pH optimum: 7
pH range: 9 (80% of maximum acivity); 10 (40% of maximum activity)
Temperature optimum: 60 °C
Thermal stability: 55 °C (2 h, 90% residual activity)
Cloning: expression in Escherichia coli
Purification: recombinant protein
Names used: xylanase A; Xyn-b39

Walia, A.; Mehta, P.; Chauhan, A.; Kulshrestha, S.; Shirkot, C. Purification and characterization of cellulase-free low molecular weight endo beta-1,4 xylanase from an alkalophilic Cellulosimicrobium cellulans CKMX1 isolated from mushroom compost (2014), World J. Microbiol. Biotechnol., 30, 2597-2608.
Organisms: Cellulosimicrobium cellulans, Cellulosimicrobium cellulans CKMX1
Protein: T2M1V1 [Cellulosimicrobium cellulans, Cellulosimicrobium cellulans CKMX1]
Substrates and products: oat spelt xylan + H2O -> ? [Cellulosimicrobium cellulans, Cellulosimicrobium cellulans CKMX1]
Inhibitors (-): 2-mercaptoethanol (1 mM, 88% residual activity) [Cellulosimicrobium cellulans]; Cd2+ (1 mM, 73% residual activity) [Cellulosimicrobium cellulans]; Co2+ (1 mM, 64% residual activity) [Cellulosimicrobium cellulans]; dithiothreitol (1 mM, 83% residual activity) [Cellulosimicrobium cellulans]; EDTA (1 mM, 79% residual activity) [Cellulosimicrobium cellulans]; Hg2+ (1 mM, 32% residual activity) [Cellulosimicrobium cellulans]; Mn2+ (1 mM, 71% residual activity) [Cellulosimicrobium cellulans]
KM: for oat spelt xylan (Km value is 2.64 mg/ml, pH 8.0, 55°C) [Cellulosimicrobium cellulans]
Subunits: x * 29000, SDS-PAGE [Cellulosimicrobium cellulans]
Molecular weight: 29000 Da (x * 29000, SDS-PAGE) [Cellulosimicrobium cellulans]
pH range: 8 [Cellulosimicrobium cellulans]
Temperature optimum: 55 °C [Cellulosimicrobium cellulans]
Thermal stability: 50 °C (30 min, 50% residual activity) [Cellulosimicrobium cellulans]